Ortholog: putative membrane protein
KEGG ortholog K02862
Symbol: ctaG

Functional classification:
KEGG Orthology (KO) > Not Included in Pathway or Brite > Poorly characterized > General function prediction only

Genes in model organisms:
Bacillus subtilis subsp. subtilis 168: ctaG

Cross-references:
COG: COG3336
